TEX38 (Homo sapiens): relations recorded in Comparative Toxicogenomics Database

TEX38 is affected by all-trans-retinoic acid [PMID 23724009]; butanal [PMID 26079696]; silicon dioxide [PMID 25895662]; tebuconazole [PMID 30458266].